Complex: Grb2-Shc complex, EGF stimulated
Organism: Rattus norvegicus
Source: CORUM 5.0

Subunits:
- Grb2
- shc